Sulfite reductase [NADPH] flavoprotein component (MET10, YFR030W, UniProt P39692)

Organism: Saccharomyces cerevisiae S288C
EC: 1.8.1.2
General function: Involved in oxidoreductase activity
Specific function: This enzyme catalyzes the 6-electron reduction of sulfite to sulfide. This is one of several activities required for the biosynthesis of L-cysteine from sulfate

Pathways
Sulfur metabolism (PW002483); Sulfur metabolism (ec00920)

Reactions
NADP + water + Hydrogen sulfide <=> hydron + Sulfite + NADPH

Metabolites
Sulfite; Sulfide; NADPH; NADP; Hydrogen sulfide; hydron; water

Gene Ontology
Function: oxidoreductase activity; catalytic activity
Process: oxidation reduction; metabolic process

References
PMID 7928966, PMID 7788524, PMID 7670463, PMID 8686381, PMID 7698648, PMID 6751400, PMID 14562106